Organism: Homo sapiens

Regulation collected from pathway and interaction resources:
1. CCNF (Cyclin-F) inhibits [this gene product] [HINT, IntAct, SIGNOR; PMID 20596027, 22441691, 22632967]
2. CDK2 (Cyclin-dependent kinase 2) inhibits [this gene product] [HPRD, HPRD-phos, PhosphoPoint, PhosphoSite, SIGNOR; PMID 12361598, 19413330, 26304236]
3. PLK4 (Serine/threonine-protein kinase PLK4) acts on [this gene product] [PhosphoSite, REACH, RLIMS-P, Sparser, Wang; PMID 28562169, 33777739]
4. FOXP3 (Forkhead box protein P3) regulates transcription of [this gene product] [HTRIdb; PMID 20554955]
5. hsa-miR-129-3p targets the mRNA of [this gene product] [miRTarBase; PMID 22684256, 26487539]
6. Phosphorylation at Ser45 by CDK2 [HPRD, KEA, PhosphoSite, SIGNOR; PMID 12361598]
7. Phosphorylation at Ser98 by PLK4 [PhosphoSite, REACH, RLIMS-P, Sparser; PMID 28562169, 33777739]
8. Phosphorylation at Ser170 by CDK2 [HPRD, KEA, PhosphoSite, SIGNOR; PMID 12361598]
9. Phosphorylation at Thr194 by CDK2 [HPRD, KEA, PhosphoSite, SIGNOR; PMID 12361598]
10. Phosphorylation at Ser366 by CDK2 [HPRD, KEA, PhosphoSite, SIGNOR; PMID 12361598, 19413330]
11. Phosphorylation at Ser372 by CDK2 [HPRD, KEA, PhosphoSite, SIGNOR; PMID 12361598, 19413330]
12. Phosphorylation at Ser400 by CDK2 [HPRD, KEA, PhosphoSite, SIGNOR; PMID 12361598]
13. Phosphorylation at Ser516 by CDK2 [HPRD, KEA, PhosphoSite, SIGNOR; PMID 12361598]
14. Phosphorylation at Thr566 by CDK2 [HPRD, KEA, PhosphoSite, SIGNOR; PMID 12361598]
15. Binding partners, no direction known: CEP290 [HINT, IntAct, Wang; PMID 18694559, 21620453, 22441691, 24421332, 26638075]; CEP76 [HINT, Wang; PMID 21620453, 22441691, 24421332]; CEP97 [HINT, IntAct, SPIKE; PMID 17719545, 18694559, 21620453, 22441691, 24421332, 35709258, 24981860]; KIF24 [HINT, IntAct; PMID 21620453, 24421332, 33961781, 35709258]; MAP3K4 [SPIKE; PMID 20936779]; MAPK6 [SPIKE; PMID 20936779]; PCM1 [HINT, Wang; PMID 24421332, 35709258]

Intercellular roles and location: intracellular

Target: CCP110
Identifier: O43303
Protein name: Centriolar coiled-coil protein of 110 kDa